Compound: 2-Hydroxy-3-(4-hydroxyphenyl)propenoate
KEGG compound C05350
Also called: 4-Hydroxy-enol-phenylpyruvate

Properties
* Formula: C9H8O4
* Exact mass: 180.0423
* Mol weight: 180.16

Reactions
* 3-(4-Hydroxyphenyl)pyruvate <=> 2-Hydroxy-3-(4-hydroxyphenyl)propenoate (R03342, EC 5.3.2.1)

Pathways
* Tyrosine metabolism (map00350)
* Metabolic pathways (map01100)

Cross-references
* PubChem: 7728
* ChEBI: 27683
* J-GLOBAL: J898.634G
